N-Acetyl-L-glutamate <=> L-Glutamate
KEGG reaction R13098

## Equation
N-Acetyl-L-glutamate <=> L-Glutamate

## Compounds
L-Glutamate (C00025, C5H9NO4)
N-Acetyl-L-glutamate (C00624, C7H11NO5)

## Substrate-product pairs
L-Glutamate / N-Acetyl-L-glutamate (RC00064)

## Pathways
D-Amino acid metabolism (map00470)

## Comment
hydrolase
unclear reaction

## References
Yu Y et al. Novel D-glutamate catabolic pathway in marine Proteobacteria and halophilic archaea. ISME J 17:537-548 (2023) PMID:36690779
